MetaCyc pathway class: 2'-Deoxyribonucleotide Biosynthesis

ModelSEED biochemistry holds 47 reactions in this class.

Broader classes: Nucleoside and Nucleotide Biosynthesis

Narrower classes: Adenosine Deoxyribonucleotide De Novo Biosynthesis; Guanosine Deoxyribonucleotide De Novo Biosynthesis; Purine Deoxyribonucleotide De Novo Biosynthesis; Pyrimidine Deoxyribonucleotide De Novo Biosynthesis

Pathways whose reactions all fall in this class (13):
- adenosine deoxyribonucleotides de novo biosynthesis (3 reactions)
- adenosine deoxyribonucleotides de novo biosynthesis II (6 reactions)
- guanosine deoxyribonucleotides de novo biosynthesis I (2 reactions)
- guanosine deoxyribonucleotides de novo biosynthesis II (5 reactions)
- pyrimidine deoxyribonucleotides de novo biosynthesis I (10 reactions)
- pyrimidine deoxyribonucleotides de novo biosynthesis II (10 reactions)
- pyrimidine deoxyribonucleotides de novo biosynthesis III (10 reactions)
- pyrimidine deoxyribonucleotides de novo biosynthesis IV (8 reactions)
- superpathway of pyrimidine deoxyribonucleotides de novo biosynthesis (25 reactions)
- superpathway of pyrimidine deoxyribonucleotides de novo biosynthesis (E. coli) (18 reactions)
- superpathway of pyrimidine ribonucleotides de novo biosynthesis (15 reactions)
- UMP biosynthesis I (12 reactions)
- UTP and CTP de novo biosynthesis (3 reactions)